One subsystem of iEcE24377_1341, a genome-scale metabolic model of Escherichia coli O139:H28 str. E24377A: 13 reactions and 16 genes.

reaction | equation | compartment | EC | gene rule | PMID
4-(2-Aminoethyl)-1,2-benzenediol:oxygen oxidoreductase(deaminating)(flavin-containing) | Dopamine + H2O + O2 => 3,4-Dihydroxyphenylacetaldehyde + Hydrogen peroxide + Ammonium | periplasm | 1.4.3.4, 1.4.9.2, 1.4.3.21, 1.4.99.4 | tynA [EcE24377A_1571] | -
Allantoinase | Allantoin + H2O => Allantoate + H+ | cytosol | 3.5.2.5 | allB [EcE24377A_0548] | -
Cyanate aminohydrolase | Cyanate + 3 H+ + Bicarbonate => 2 CO2 + Ammonium | cytosol | 4.2.1.104 | cynS [EcE24377A_0365] | -
Nitric oxide dioxygenase | Nicotinamide adenine dinucleotide phosphate - reduced + 2 Nitric oxide + 2 O2 => H+ + Nicotinamide adenine dinucleotide phosphate + 2 Nitrate | cytosol | 1.14.12.17 | hmp [EcE24377A_2837] | -
NADH:flavorubredoxin oxidoreductase | H+ + Nicotinamide adenine dinucleotide - reduced + 2 Nitric oxide => H2O + Nitrous oxide + Nicotinamide adenine dinucleotide | cytosol | 1.7.1.14 | norV [EcE24377A_2994] and norW [EcE24377A_2995] | -
Nitrate reductase (Ubiquinol-8) | Nitrate [periplasm] + Ubiquinol-8 [cytosol] => H2O [periplasm] + Nitrite [periplasm] + Ubiquinone-8 [cytosol] | several | - | (napB [EcE24377A_2502] and napA [EcE24377A_2505]) and napC [EcE24377A_2501] and EcE24377A_2504 and napH [EcE24377A_2503] | -
Nitrite Reductase (Menaquinole-8, periplasm) | 2 H+ [periplasm] + 3 Menaquinol 8 [cytosol] + Nitrite [periplasm] => 2 H2O [periplasm] + 3 Menaquinone 8 [cytosol] + Ammonium [periplasm] | several | - | nrfA [EcE24377A_4626] and nrfB [EcE24377A_4627] and nrfC [EcE24377A_4628] and nrfD [EcE24377A_4629] | -
Nitrite Reductase (Ubiquinole-8, periplasm) | 2 H+ [periplasm] + Nitrite [periplasm] + 3 Ubiquinol-8 [cytosol] => 2 H2O [periplasm] + Ammonium [periplasm] + 3 Ubiquinone-8 [cytosol] | several | - | nrfA [EcE24377A_4626] and nrfB [EcE24377A_4627] and nrfC [EcE24377A_4628] and nrfD [EcE24377A_4629] | -
Nitrate reductase (Menaquinol-8) (periplasm) | Menaquinol 8 [cytosol] + Nitrate [periplasm] => H2O [periplasm] + Menaquinone 8 [cytosol] + Nitrite [periplasm] | several | 1.7.99.4 | (napB [EcE24377A_2502] and napA [EcE24377A_2505]) and napC [EcE24377A_2501] | -
Nitric oxide dioxygenase | Nicotinamide adenine dinucleotide - reduced + 2 Nitric oxide + 2 O2 => H+ + Nicotinamide adenine dinucleotide + 2 Nitrate | cytosol | 1.14.12.17 | hmp [EcE24377A_2837] | -
Phenethylamine oxidase | H2O + O2 + Phenethylamine => Hydrogen peroxide + Ammonium + Phenylacetaldehyde | periplasm | 1.4.3.4, 1.4.3.22, 1.4.3.21, 1.4.3.6 | tynA [EcE24377A_1571] | -
Tyramine:oxygen oxidoreductase(deaminating)(flavin-containing) (periplasm) | H2O + O2 + Tyramine => 4-Hydroxyphenylacetaldehyde + Hydrogen peroxide + Ammonium | periplasm | 1.4.3.4, 1.4.3.22, 1.4.9.2, 1.4.3.21, 1.4.99.4 | tynA [EcE24377A_1571] | -
Ureidoglycolate hydrolase | H2O + 2 H+ + (-)-Ureidoglycolate => CO2 + Glyoxylate + 2 Ammonium | cytosol | 3.5.3.19, 3.5.1.116 | allA [EcE24377A_0542] | -

Genes: tynA, allB, cynS, hmp, nrfA, nrfB, nrfC, nrfD, norV, norW, napB, napA, napC, EcE24377A_2504, napH, allA

Subsystem: Nitrogen Metabolism